Reaction: S-adenosyl-L-homocysteine (MNXM1102167) + H(+) (MNXM1) + a 2'-O-methylcytidine4 in tRNAPro (MNXM21183) = S-adenosyl-L-methionine (MNXM1363767) + a cytidine4 in tRNAPro (MNXM21184)
Mass and charge balanced.
Compounds:
- S-adenosyl-L-homocysteine (MNXM1102167; chebi:57856), C14H20N6O5S, charge 0, SMILES NC1=NC=NC2=C1N=CN2[C@@H]1O[C@H](CSCC[C@H]([NH3+])C(=O)[O-])[C@@H](O)[C@H]1O
- H(+) (MNXM1; mnx:PROTON), H, charge 1, SMILES [H+]
- a 2'-O-methylcytidine4 in tRNAPro (MNXM21183; metacycM:Pro-tRNA-2-O-MeCytidine4), C10H13N3O11P2*2, charge -2, SMILES [*]OP(=O)([O-])OC[C@H]1O[C@@H](N2C=CC(N)=NC2=O)[C@H](OC)[C@@H]1OP(=O)([O-])O[*]
- S-adenosyl-L-methionine (MNXM1363767; chebi:59789), C15H23N6O5S, charge 1, SMILES C[S+](CC[C@H]([NH3+])C(=O)[O-])C[C@H]1O[C@@H](N2C=NC3=C2N=CN=C3N)[C@H](O)[C@@H]1O
- a cytidine4 in tRNAPro (MNXM21184; metacycM:Pro-tRNA-Cytidine4), C9H11N3O11P2*2, charge -2, SMILES [*]OP(=O)([O-])OC[C@H]1O[C@@H](N2C=CC(N)=NC2=O)[C@H](O)[C@@H]1OP(=O)([O-])O[*]

The same reaction in each source database:
- MetaCyc: S-adenosyl-L-methionine + a cytidine4 in tRNAPro => S-adenosyl-L-homocysteine + a 2'-O-methylcytidine4 in tRNAPro + H+
- ModelSEED: S-Adenosyl-L-methionine + Pro-tRNA-Cytidine4 = S-Adenosyl-homocysteine + H+ + Pro-tRNA-2-O-MeCytidine4

Names: TRM13; RXN-12477.c; S-adenosyl-L-methionine:tRNAPro/His/Gly(GCC) (cytidine/adenosine4-2'-O)-methyltransferase; Trm13p; tRNA:Xm4 modification enzyme; tRNA:m4X modification enzyme; tRNA:m(4)X modification enzyme
EC numbers: 2.1.1.225 (tRNA:m(4)X modification enzyme)
Source identifiers: MetaCyc RXN-12477, ModelSEED rxn22937
MetaNetX MNXR117585
